Possible Homo sapiens genes, matched automatically to the figure's text: MT-TA, ALAD, HMBS, UROS, UROD, CPO, PPOX, FECH, POR

Caption: Simplified model of tetrapyrrole metabolism in chloroplasts. Tetrapyrrole biosynthesis originates from glutamic acid and shares a common biosynthetic pathway until the formation of protoporphyrin IX (Proto IX). Then, this pathway diverges to the Mg branch (leading to the formation of Chls) and Fe branch (leading to the formation of heme and the subsequent phytochromobilin or phycobilin). Mg–protoporphyrin is subsequently converted to chlorophyll a, which can be further converted to chlorophyll b by CAO. Chlorophyll degradation begins with the conversion of chlorophyll a to pheophytin a by releasing the Mg2+ ion via MgD (Mg–dechelatase), followed by cleavage by PPH and PAO to produce red chlorophyll catabolite (RCC) and subsequently fluorescent chlorophyll catabolites (FCCs), which are finally converted to non-fluorescent chlorophyll catabolites (NCCs). Heme is the precursor of phytochromoblins and phycobilins
Paper: Singlet Oxygen Generation and Signaling in Higher Plants. Huan Zhao, et al. Int J Mol Sci. 2026 Feb;27(3). PMC12898417, F1
Pathway figure: Simplified model of tetrapyrrole metabolism in chloroplasts
